EC 5.4.99.66: alpha-onocerin synthase

Class: Isomerases (EC 5.-.-.-) > Intramolecular transferases (EC 5.4.-.-) > Transferring other groups (EC 5.4.99.-)
Reaction catalysed:
- pre-alpha-onocerin = alpha-onocerin
Rhea reactions: pre-alpha-onocerin = alpha-onocerin (RHEA:54668)
Comments:
- Isolated from the plant Lycopodium clavatum.
Pathways recorded on its proteins:
- Secondary metabolite biosynthesis; terpenoid biosynthesis (1)

Swiss-Prot proteins (1 in 1 organisms):
- Lycopodium clavatum (Stag's-horn clubmoss): LCD (A0A125SXN2)
